HTR1D
Organism: Homo sapiens
Protein name: 5-hydroxytryptamine receptor 1D

Ligands in cell-cell communication lists:
1. TPH1 (Tryptophan 5-hydroxylase 1): listed by CellTalkDB, LIANA consensus, LRdb, NicheNet v1, NicheNet v2, OmniPath ligrecextra, iTALK; stimulation; PMID 32196115
2. DDC (Aromatic-L-amino-acid decarboxylase): listed by OmniPath ligrecextra, Pavlicev 2017
3. Serotonin: listed by MEBOCOST, MetaLinksDB; metabolite receptor; metabolite activation; PMID 20581837
4. 5-HT (made or released through TPH1+SLC18A1): listed by CellPhoneDB v5; Signaling by Serotonin; ligand-receptor
5. 5-HT (made or released through TPH1+SLC18A2): listed by CellPhoneDB v5; Signaling by Serotonin; ligand-receptor
6. 5-HT (made or released through TPH1+SLC6A4): listed by CellPhoneDB v5; Signaling by Serotonin; ligand-receptor
7. 5-HT (made or released through TPH2+SLC18A1): listed by CellPhoneDB v5; Signaling by Serotonin; ligand-receptor
8. 5-HT (made or released through TPH2+SLC18A2): listed by CellPhoneDB v5; Signaling by Serotonin; ligand-receptor
9. 5-HT (made or released through TPH2+SLC6A4): listed by CellPhoneDB v5; Signaling by Serotonin; ligand-receptor
10. 5-HT-DOPA (made or released through DDC): listed by CellChatDB v2; SerotoninDopamin signalling; non-protein signaling
11. 5HT (made or released through TPH1+TPH2+DDC+SLC18A1+SLC18A2): listed by NeuronChatDB; Neurotransmitter
12. AGT (Angiotensinogen): listed by NicheNet v1; predicted
13. ANXA1 (Annexin A1): listed by NicheNet v1; predicted
14. APLN (Apelin): listed by NicheNet v1; predicted
15. APP (Amyloid-beta precursor protein): listed by NicheNet v1; predicted
16. C3 (Complement C3): listed by NicheNet v1; predicted
17. C5 (Complement C5): listed by NicheNet v1; predicted
18. CCL19 (C-C motif chemokine 19): listed by NicheNet v1; predicted
19. CCL20 (C-C motif chemokine 20): listed by NicheNet v1; predicted
20. CCL21 (C-C motif chemokine 21): listed by NicheNet v1; predicted
21. CCL25 (C-C motif chemokine 25): listed by NicheNet v1; predicted
22. CCL27 (C-C motif chemokine 27): listed by NicheNet v1; predicted
23. CCL28 (C-C motif chemokine 28): listed by NicheNet v1; predicted
24. CCL5 (C-C motif chemokine 5): listed by NicheNet v1; predicted
25. CORT (Cortistatin): listed by NicheNet v1; predicted
26. CXCL10 (C-X-C motif chemokine 10): listed by NicheNet v1; predicted
27. CXCL11 (C-X-C motif chemokine 11): listed by NicheNet v1; predicted
28. CXCL12 (Stromal cell-derived factor 1): listed by NicheNet v1; predicted
29. CXCL13 (C-X-C motif chemokine 13): listed by NicheNet v1; predicted
30. CXCL16 (C-X-C motif chemokine 16): listed by NicheNet v1; predicted
31. CXCL2 (C-X-C motif chemokine 2): listed by NicheNet v1; predicted
32. CXCL3 (C-X-C motif chemokine 3): listed by NicheNet v1; predicted
33. CXCL5 (C-X-C motif chemokine 5): listed by NicheNet v1; predicted
34. CXCL6 (C-X-C motif chemokine 6): listed by NicheNet v1; predicted
35. CXCL9 (C-X-C motif chemokine 9): listed by NicheNet v1; predicted
36. Dopamine: listed by MetaLinksDB; metabolite activation
37. GAL (Galanin peptides): listed by NicheNet v1; predicted
38. HEBP1 (Heme-binding protein 1): listed by NicheNet v1; predicted
39. INSL5 (Insulin-like peptide INSL5): listed by NicheNet v1; predicted
40. KNG1 (Kininogen-1): listed by NicheNet v1; predicted
41. NMS (Neuromedin-S): listed by NicheNet v1; predicted
42. NMU (Neuromedin-U): listed by NicheNet v1; predicted
43. NPB (Neuropeptide B): listed by NicheNet v1; predicted
44. NPW (Neuropeptide W): listed by NicheNet v1; predicted
45. NPY (Pro-neuropeptide Y): listed by NicheNet v1; predicted
46. PDYN (Proenkephalin-B): listed by NicheNet v1; predicted
47. PENK (Proenkephalin-A): listed by NicheNet v1; predicted
48. PF4 (Platelet factor 4): listed by NicheNet v1; predicted
49. PMCH (Pro-MCH): listed by NicheNet v1; predicted
50. PNOC (Prepronociceptin): listed by NicheNet v1; predicted
51. POMC (Pro-opiomelanocortin): listed by NicheNet v1; predicted
52. PPBP (Platelet basic protein): listed by NicheNet v1; predicted
53. PPY (Pancreatic polypeptide prohormone): listed by NicheNet v1; predicted
54. PYY (Peptide YY): listed by NicheNet v1; predicted
55. RLN3 (Relaxin-3): listed by NicheNet v1; predicted
56. S100A10 (Protein S100-A10): listed by ConnectomeDB2025; inferred from the human pair; PMID 19211900
57. SAA1 (Serum amyloid A-1 protein): listed by NicheNet v1; predicted
58. SLC18A1+TPH1: listed by OmniPath ligrecextra; PMID 23328530
59. SLC18A1+TPH2: listed by OmniPath ligrecextra; PMID 23328530
60. SLC18A2+TPH1: listed by OmniPath ligrecextra; PMID 23328530
61. SLC18A2+TPH2: listed by OmniPath ligrecextra; PMID 23328530
62. SLC6A4+TPH1: listed by OmniPath ligrecextra; PMID 23328530
63. SLC6A4+TPH2: listed by OmniPath ligrecextra; PMID 23328530
64. SST (Somatostatin): listed by NicheNet v1; predicted
65. SerotoninDopamin (made or released through DDC): listed by CellPhoneDB v5; Signaling by Serotonin/Dopamine; ligand-receptor
66. TPH1+SLC18A1: listed by CellChatDB v2; 5-HT signalling; non-protein signaling; PMID 23328530
67. TPH1+SLC18A2: listed by CellChatDB v2; 5-HT signalling; non-protein signaling; PMID 23328530
68. TPH1+SLC6A4: listed by CellChatDB v2; 5-HT signalling; non-protein signaling; PMID 23328530
69. TPH2+SLC18A1: listed by CellChatDB v2; 5-HT signalling; non-protein signaling; PMID 23328530
70. TPH2+SLC18A2: listed by CellChatDB v2; 5-HT signalling; non-protein signaling; PMID 23328530
71. TPH2+SLC6A4: listed by CellChatDB v2; 5-HT signalling; non-protein signaling; PMID 23328530